MNXR192475: reaction in the MetaNetX namespace

Reaction: S-adenosyl-L-homocysteine (MNXM1102167) + 5'-deoxyadenosine (MNXM1103313) + Oxidized-flavodoxins (MNXM1105930) + L-methionine (MNXM738804) + a 2-demethyl-8-methylmenaquinone (MNXM743772) = Reduced-flavodoxins (MNXM1107626) + a 2-demethylmenaquinone (MNXM11333) + 2 S-adenosyl-L-methionine (MNXM1363767)
Not balanced or not checked.

The same reaction in each source database:
- ModelSEED rxn45192: 2 S-Adenosyl-L-methionine + Demethylmenaquinones + Reduced-flavodoxins = S-Adenosyl-homocysteine + L-Methionine + 5'-Deoxyadenosine + Oxidized-flavodoxins + 8-Methyldemethylmenaquinones
